# GLI3 (GLI family zinc finger 3)

Organism: Homo sapiens
Source: PhosphoSitePlus regulatory sites

Modified sites with a known effect (12):
- K436 monomethylation: PMHNKRSkIKPDEDL | function: protein stabilization | process: cell growth, induced | note: positively regulates tumorigenesis in NSCLCs | PMID 27146893
- K595 monomethylation: SNASDRAkHQNRTHS | domain zf-C2H2 | function: molecular association, regulation | process: cell growth, induced | other binding: DNA (induced) | note: positively regulates tumorigenesis in NSCLCs | PMID 27146893
- K773 ubiquitylation: RRNPAGTkWMEHVKL | function: protein processing | PMID 16705181
- K779 ubiquitylation: TKWMEHVkLERLKQV | function: protein processing | PMID 16705181
- K784 ubiquitylation: HVKLERLkQVNGMFP | function: protein processing | PMID 16705181
- K800 ubiquitylation: LNPILPPkAPAVSPL | function: protein processing | PMID 16705181
- S849 phosphorylation: NMLNRRDsSASTISS | function: protein processing | process: transcription, inhibited | PMID 10693759
- S865 phosphorylation: YLSSRRSsGISPCFS | function: protein processing | process: transcription, inhibited | PMID 10693759
- S877 phosphorylation: CFSSRRSsEASQAEG | function: protein processing | process: transcription, inhibited | PMID 10693759
- S907 phosphorylation: TDASRRSsEASQSDG | function: protein processing | process: transcription, inhibited | PMID 10693759
- S980 phosphorylation: VHAPRRCsDGGAHGY | function: protein processing | process: transcription, inhibited | PMID 10693759
- S1006 phosphorylation: GHGVRRAsDPVRTGS | function: protein processing | process: transcription, inhibited | PMID 10693759

Protein type: C2H2-type zinc finger protein; Transcription factor
UniProt: P10071
